MNXR165227: reaction in the MetaNetX namespace

Reaction: NADH (MNXM10) + H(+) (MNXM1) + L-pipecolate (MNXM684) + O2 (MNXM735438) = N-hydroxy-L-pipecolic acid (MNXM746312) + NAD(+) (MNXM8) + H2O (WATER)
Mass and charge balanced.
EC numbers: 1.14.13.M77

The same reaction in each source database:
- MetaCyc RXN-21030: L-pipecolate + dioxygen + NADH => N-hydroxy-L-pipecolate + H2O + NAD+
